Pathway figure: The Opi1p–Scs2p interaction is required for Opi1p translocation from the nucleus and for PA transport into the mitochondria
Paper: Orchestrating phospholipid biosynthesis: Phosphatidic acid conducts and Opi1p performs. Michael Salsaa, et al. J Biol Chem. 2017 Nov 10;292(45):18729-18730. PMC5682977, F1

Caption: The Opi1p–Scs2p interaction is required for Opi1p translocation from the nucleus and for PA transport into the mitochondria. Gaspar et al. () propose that distinct pools of PA are present in the ER. One pool is associated with de novo synthesis of major phospholipids. A smaller pool is used for CL and DAG synthesis. DAG can either be acylated to TAG or used to synthesize PC via the Kennedy pathway. Exogenous choline competes for DAG through the Kennedy pathway and depletes the smaller pool of PA, which is required for Opi1p translocation from the nucleus, whereupon it binds to Scs2p and PA in the ER membrane. Additionally, the interaction of Opi1p with Scs2p is required for PA transfer to the mitochondria for CL synthesis.
